Complex: MYH9-TUBB2B complex
Species: Homo sapiens
Database: CORUM
Description: In humans, various mutations in the cellular myosin heavy chain 9 gene (MYH9) that encodes the myosin IIA heavy chain cause autosomal dominant diseases. Myosin IIA deficiency stabilized microtubules and shifted the balance between actomyosin and microtubules, increasing the persistence of microtubules in active membrane ruffles (PMID: 19262128). MYH9 was found to interact with TUBB2B, one of the major constituent of microtubules (PMID: 26496610).
Functions: myosin binding; beta-tubulin binding
Disease: Mutations in MYH9 were found to be associated with the four autosomal dominant disorders May-Hegglin, Fechtner, Sebastian and Epstein (PMID: 19262128) and TUBB2B with progression of hepatocellular carcinoma (PMID: 36872411).
Cell line: HeLa cells
Purification: western blot; fluorescence microscopy; Identification by mass spectrometry
Reference: PMID 26496610

Subunits (2):
- TUBB2B (tubulin beta 2B class IIb): Tubulin beta-2B chain
- MYH9 (myosin heavy chain 9): Myosin-9
